Pathway: (R)-pantothenate biosynthesis
Organism: Brucella abortus (strain 2308)

Class: Cofactor biosynthesis

Sub-pathway: (R)-pantoate from 3-methyl-2-oxobutanoate
Step 1 of 2: 3-methyl-2-oxobutanoate hydroxymethyltransferase, gene panB (BAB1_0360), UniProt Q2YPI1, EC 2.1.2.11
  (6R)-5,10-methylene-5,6,7,8-tetrahydrofolate + 3-methyl-2-oxobutanoate + H2O = 2-dehydropantoate + (6S)-5,6,7,8-tetrahydrofolate [RHEA:11824]
  Cofactors: Mg(2+)
  Location: Cytoplasm
  Evidence for the pathway: by sequence model

Sub-pathway: (R)-pantothenate from (R)-pantoate and beta-alanine
Step 1 of 1: Pantothenate synthetase, gene panC (BAB1_0359), UniProt Q2YPI2, EC 6.3.2.1
  (R)-pantoate + beta-alanine + ATP = (R)-pantothenate + AMP + diphosphate + H(+) [RHEA:10912]
  Location: Cytoplasm
  Function: Catalyzes the condensation of pantoate with beta-alanine in an ATP-dependent reaction via a pantoyl-adenylate intermediate.
  Evidence for the pathway: by sequence model
